Curated chemical-gene interactions, Comparative Toxicogenomics Database
Organism: Mesocricetus auratus

Interactions in context:
- [testosterone 17 beta-cypionate co-treated with the compound co-treated with testosterone undecanoate] results in increased expression of FOS protein (PMID 17113655)
- [testosterone 17 beta-cypionate co-treated with the compound co-treated with testosterone undecanoate] results in decreased expression of HTR1A protein (PMID 16914188)

Compound: Nandrolone (MeSH D009277)
